Organism: Homo sapiens
Modification: cleavage

Substrates and sites (the sources may list a subunit or partner of the modifying enzyme):
- F5: Arg334 [SIGNOR; PMID 7989361]; Arg534 [SIGNOR; PMID 7989361]; Arg707 [SIGNOR; PMID 7989361]; Lys1022 [SIGNOR; PMID 7989361]

Enzyme: PROC
Protein name: Vitamin K-dependent protein C